Caption: Schematic representation of the mechanism of action of TPN in analgesia. Black arrows depict promotion. Red T-bar represents inhibition. Intraplantar injection of CFA can activate the AKT signaling pathway in DRG neurons, promoting the expression of pro-inflammatory genes, including TNF-α, IL-1β, and IL-6. Intravenous TPN could inhibit Akt phosphorylation and downstream gene expression, thereby relieving pain. The illustration was created with BioRender (BioRender.com).
Paper: Intravenous Administration of Triptonide Attenuates CFA-Induced Pain Hypersensitivity by Inhibiting DRG AKT Signaling Pathway in Mice. Yue-Juan Ling, et al. J Pain Res. 2020;13:3195-3206. PMC7718987, F7
Pathway figure: Mechanism of action of TPN in analgesia
